3,3'-Dichlorobenzidine
Homo sapiens, Comparative Toxicogenomics Database, MeSH D015101

3,3'-Dichlorobenzidine affects the expression of protein:
- BAX, BCL2, HSPA4, RUVBL2, YWHAQ (PMID 24604609)

3,3'-Dichlorobenzidine results in increased activity of protein:
- CASP3, CASP9 (PMID 24604609)

3,3'-Dichlorobenzidine analog affects the localization of protein:
- AR (PMID 28478275)

3,3'-Dichlorobenzidine affects the activity of protein:
- TP53 (PMID 35435491)

Interactions in context:
- 3,3'-Dichlorobenzidine analog binds to and results in increased activity of AR protein (PMID 28478275)
- 3,3'-Dichlorobenzidine binds to and results in decreased activity of AR protein (PMID 15950433)
- 3,3'-Dichlorobenzidine inhibits the reaction [Metribolone results in increased activity of AR protein] (PMID 18324785)

Effects on cell and tissue processes:
- 3,3'-Dichlorobenzidine results in increased negative regulation of mitotic cell cycle, in Hep G2 Cells (PMID 24604609)
- 3,3'-Dichlorobenzidine results in increased positive regulation of apoptotic process, in Hep G2 Cells (PMID 24604609)
- 3,3'-Dichlorobenzidine results in increased regulation of mitochondrial membrane potential, in Hep G2 Cells, Mitochondria (PMID 24604609)
